Increase in reactive oxygen and nitrogen species (RONS) leads to Increase, DNA damage
Key event relationship 1904, AOP-Wiki
Upstream event: Increase in reactive oxygen and nitrogen species (RONS)
Downstream event: Increase, DNA damage

Part of:
- Increased DNA damage leading to increased risk of breast cancer (AOP 293)
- Increased reactive oxygen and nitrogen species (RONS) leading to increased risk of breast cancer (AOP 294)
- Ionizing radiation leads to reduced reproduction in Eisenia fetida via reduced spermatogenesis and cocoon hatchability (AOP 444)

Description:
Increased RONS leads to an increase in DNA damage.

Weight of evidence:
Biological plausibiltiy is High. Reactive oxygen and nitrogen species from oxygen and respiratory activity are generally acknowledged to damage DNA under a range of cellular conditions.
Empirical support is High. Multiple studies show an increase in DNA damage with RONS treatment as well as dependent changes in both RONS and DNA damage in response to stressors. DNA damage increases with RONS dose, and temporal concordance between RONS and DNA damage events following ionizing radiation is consistent with a causative relationship, although few studies examine multiple doses and time points. A small number of studies do not find double strand breaks at physiological doses, or report an increase in one key event but not the other.

Biological plausibility:
High. Reactive oxygen and nitrogen species from oxygen and respiratory activity are generally acknowledged to damage DNA under typical cellular conditions (Dickinson and Chang 2011; Aziz, Nowsheen et al. 2012; Tubbs and Nussenzweig 2017). Damage commonly occurs via oxidation of a nucleotide by the hydroxyl radical (or by radicals created by nitric oxide), or can occur indirectly in nearby nucleotides following the secondary reaction of a radical created in nucleotides (Cadet, Davies et al. 2017). Oxidative damage predominantly consists of DNA lesions (structural modifications to nucleotides) including single strand breaks, although double strand breaks can occur when transcription or translation machinery encounters damaged strands (Tubbs and Nussenzweig 2017).

Empirical evidence:
High. Multiple studies show an increase in DNA damage with RONS treatment as well as dependent changes in both RONS and DNA damage in response to stressors. DNA damage increases with RONS dose, and temporal concordance between RONS and DNA damage events following ionizing radiation is consistent with a causative relationship, although few studies examine multiple doses and time points. A small number of studies do not find double strand breaks at physiological doses, or report an increase in one key event but not the other.
Treatment with H2O2 or other RONS inducers increase DNA damage and double strand breaks. H2O2 treatment reaches the nucleus where it can damage DNA (Ameziane-El-Hassani, Boufraqech et al. 2010; Ameziane-El-Hassani, Talbot et al. 2015). Oxidized nucleotides (including clusters) and single strand breaks are commonly reported following H2O2 treatment (Dahm-Daphi, Sass et al. 2000; Nakamura, Purvis et al. 2003; Yang, Durando et al. 2013; Sharma, Collins et al. 2016), and double strand breaks can occur when transcription and translation machinery encounters damaged strands (Berdelle, Nikolova et al. 2011; Yang, Durando et al. 2013; Tubbs and Nussenzweig 2017). However, it is less clear whether H2O2 or RONS cause a measurable increase in double strand breaks, particularly at physiologically relevant concentrations (in the range of 12 uM) (Liu and Zweier 2001; Ameziane-El-Hassani, Talbot et al. 2015). Studies report double strand breaks following treatment with 15 uM- 1mM H2O2 (Oya, Yamamoto et al. 1986; Driessens, Versteyhe et al. 2009; Seager, Shah et al. 2012; Werner, Wang et al. 2014; Ameziane-El-Hassani, Talbot et al. 2015; Sharma, Collins et al. 2016) as well as parallel increases in RONS and double strand breaks (Han, Chen et al. 2010; Berdelle, Nikolova et al. 2011; Stanicka, Russell et al. 2015). DNA damage including double strand breaks and mutations increase with H2O2 dose (Sandhu and Birnboim 1997; Dahm-Daphi, Sass et al. 2000; Driessens, Versteyhe et al. 2009; Seager, Shah et al. 2012; Lorat, Brunner et al. 2015; Sharma, Collins et al. 2016).
RONS is dose-dependently and reversibly associated with increased genomic instability (Dayal, Martin et al. 2008; Dayal, Martin et al. 2009; Buonanno, de Toledo et al. 2011; Pazhanisamy, Li et al. 2011; Datta, Suman et al. 2012; Bensimon, Biard et al. 2016) and with DNA damage in bystander cells (Azzam, De Toledo et al. 2002; Yang, Asaad et al. 2005; Yang, Anzenberg et al. 2007; Han, Chen et al. 2010; Buonanno, de Toledo et al. 2011) although other non-RONS factors such as telomere erosion and breakage-fusion-bridge events may be sufficient to maintain genomic instability (Suzuki, Kashino et al. 2009; Murnane 2012). To our knowledge no experiments have tested whether elevating intracellular RONS alone in one group of cells can cause DNA damage in nearby cells.
Antioxidants and other interventions to reduce RONS production also reduce or block the effect of RONS treatment on DNA base damage (Berdelle, Nikolova et al. 2011) and double-strand breaks (Ameziane-El-Hassani, Boufraqech et al. 2010; Ameziane-El-Hassani, Talbot et al. 2015; Stanicka, Russell et al. 2015). Similarly, nitric oxide scavengers can reduce DNA damage in cells treated with nitric oxide producers (Han, Chen et al. 2010) or in bystander cells.
Further support for a causative relationship between RONS and DNA damage comes from many studies showing that antioxidants and other interventions capable of reducing RONS can also reduce DNA damage following IR. Antioxidant reduction of nucleotide damage from IR occurs in isolated DNA (Winyard, Faux et al. 1992; Douki, Ravanat et al. 2006), and in vitro and in vivo antioxidants reduce nucleotide damage, double strand breaks, micronuclei, chromosomal damage, and mutations when added before (Azzam, De Toledo et al. 2002; Choi, Kang et al. 2007; Jones, Riggs et al. 2007; Ameziane-El-Hassani, Boufraqech et al. 2010; Ozyurt, Cevik et al. 2014; Ameziane-El-Hassani, Talbot et al. 2015; Fetisova, Antoschina et al. 2015; Manna, Das et al. 2015), or in the case of delayed (15 min to days) or bystander DNA damage, added after radiation (Yang, Asaad et al. 2005; Han, Chen et al. 2010; Pazhanisamy, Li et al. 2011; Ameziane-El-Hassani, Talbot et al. 2015). Interestingly, NO specific blockers reduce DNA damage and mutations in bystander cells but not in directly IR cells, suggesting that NO specifically contributes to the bystander effect (Zhou, Ivanov et al. 2008; Han, Chen et al. 2010).
Temporal concordance between RONS and DNA damage events following a stressor (ionizing radiation) is consistent with a causative relationship between RONS and DNA damage. Following ionizing radiation, an increase in RONS typically occurs coincident with DNA damage. Few studies examine multiple doses and time points, and detection methods have differing sensitivities. However, both RONS and double strand breaks appear rapidly after IR (Ameziane-El-Hassani, Boufraqech et al. 2010; Denissova, Nasello et al. 2012; Martin, Nakamura et al. 2014), and in several studies RONS and DNA single and double strand breaks, chromosomal damage, and micronuclei appear at the same time points over several days following IR (Choi, Kang et al. 2007; Jones, Riggs et al. 2007; Du, Gao et al. 2009; Saenko, Cieslar-Pobuda et al. 2013; Ameziane-El-Hassani, Talbot et al. 2015; Manna, Das et al. 2015). RONS also appears coincident with longer term DNA damage including nucleotide damage, double strand breaks, and micronuclei, both in IR exposed (Dayal, Martin et al. 2008; Pazhanisamy, Li et al. 2011; Datta, Suman et al. 2012; Werner, Wang et al. 2014; Ameziane-El-Hassani, Talbot et al. 2015) and in bystander cells not directly exposed to IR (Buonanno, de Toledo et al. 2011).

Uncertainties and inconsistencies:
While the bulk of the evidence support a mechanism where RONS increases DNA damage, including double strand DNA breaks, not all studies report these effects. Some studies report the induction of single strand breaks by H2O2, but only show double strand breaks with H2O2 doses at or above 1 mM H2O2 (Dahm-Daphi, Sass et al. 2000; Lorat, Brunner et al. 2015) or do not find an effect of H2O2 on double strand breaks at any concentration (Gradzka and Iwanenko 2005; Ismail, Nystrom et al. 2005). These conflicting results may be partially explained by experimental variations including temperature (two of the studies showing reduced or no effect were exposed to H2O2 at 4C or colder) or other factors including catalysts required to transform H2O2 into DNA damaging OH radicals (Nakamura, Purvis et al. 2003). The reduction of IR-induced DNA damage (including double strand breaks) by antioxidants is strong evidence for an essential role of RONS in DNA damage, but antioxidants don’t reduce all DNA damage from IR and anti-oxidants that reduce double strand breaks and chromosomal aberrations after IR don’t necessarily reduce baseline DNA damage (Fetisova, Antoschina et al. 2015). This incomplete effect suggests either that antioxidants are unable to fully reduce endogenous RONS, or that additional sources of DNA damage are also at work. Furthermore, RONS can be observed following IR in the absence of DNA nucleotide damage (Yoshida, Goto et al. 2012) and counter to expectations lower (10 uM) doses of H2O2 applied six days after IR were associated with a decrease in detectable micronuclei (Werner, Wang et al. 2014), suggesting that additional factors (such as repair and apoptosis or changes in endogenous antioxidants) may influence the effect of RONS on IR-induced DNA damage. Finally, double strand breaks and chromosomal damage can be observed following IR in the absence of measured RONS (Suzuki, Kashino et al. 2009), although since antioxidants are still capable of reducing DNA damage in the absence of measurable RONS, such a discrepancy might be attributable to a lack of sensitivity in RONS detection methods (Yang, Asaad et al. 2005).

Feedback loops:
RONS activates or is essential to many inflammatory pathways including TGF-β (Barcellos-Hoff and Dix 1996; Jobling, Mott et al. 2006), TNF (Blaser, Dostert et al. 2016), Toll-like receptor (TLR) (Park, Jung et al. 2004; Nakahira, Kim et al. 2006; Powers, Szaszi et al. 2006; Miller, Goodson et al. 2017; Cavaillon 2018), and NF-kB signaling (Gloire, Legrand-Poels et al. 2006; Morgan and Liu 2011). These interactions principally involve ROS, but RNS can indirectly activate TLRs and possibly NF-kB. Since inflammatory signaling and activated immune cells can also increase the production of RONS, positive feedback and feedforward loops can occur (Zhao and Robbins 2009; Ratikan, Micewicz et al. 2015; Blaser, Dostert et al. 2016).
Damage inflicted by RONS on cells activate TLRs and other receptors to promote release of cytokines (Ratikan, Micewicz et al. 2015). For example, oxidized lipids or oxidative stress-induced heat shock proteins can activate TLR4 (Miller, Goodson et al. 2017; Cavaillon 2018).
ROS is essential to TLR4 activation of downstream signals including NF-kB. Activation of TLR4 promotes the surface expression and movement of TLR4 into signal-promoting lipid rafts (Nakahira, Kim et al. 2006; Powers, Szaszi et al. 2006). This signal promotion requires NADPH-oxidase and ROS (Park, Jung et al. 2004; Nakahira, Kim et al. 2006; Powers, Szaszi et al. 2006). ROS is also required for the TLR4/TRAF6/ASK-1/p38 dependent activation of inflammatory cytokines (Matsuzawa, Saegusa et al. 2005). ROS therefore amplifies the inflammatory process.
RONS can also fail to activate or actively inhibit inflammatory pathways, and the circumstances determining response to RONS are not well known (Gloire, Legrand-Poels et al. 2006).
Barcellos-Hoff, M. H. and T. A. Dix (1996). "Redox-mediated activation of latent transforming growth factor-beta 1." Mol Endocrinol 10(9): 1077-1083.
Blaser, H., C. Dostert, et al. (2016). "TNF and ROS Crosstalk in Inflammation." Trends in cell biology 26(4): 249-261.
Cavaillon, J.-M. (2018). Damage-associated Molecular Patterns. Inflammation: From Molecular and Cellular Mechanisms to the Clinic. J.-M. Cavaillon and M. Singer, Wiley-VCHVerlagGmbH&Co.KGaA.: 57-80.
Gloire, G., S. Legrand-Poels, et al. (2006). "NF-kappaB activation by reactive oxygen species: fifteen years later." Biochem Pharmacol 72(11): 1493-1505.
Jobling, M. F., J. D. Mott, et al. (2006). "Isoform-specific activation of latent transforming growth factor beta (LTGF-beta) by reactive oxygen species." Radiation research 166(6): 839-848.
Matsuzawa, A., K. Saegusa, et al. (2005). "ROS-dependent activation of the TRAF6-ASK1-p38 pathway is selectively required for TLR4-mediated innate immunity." Nat Immunol 6(6): 587-592.
Miller, M. F., W. H. Goodson, et al. (2017). "Low-Dose Mixture Hypothesis of Carcinogenesis Workshop: Scientific Underpinnings and Research Recommendations." Environmental health perspectives 125(2): 163-169.
Morgan, M. J. and Z. G. Liu (2011). "Crosstalk of reactive oxygen species and NF-kappaB signaling." Cell Res 21(1): 103-115.
Nakahira, K., H. P. Kim, et al. (2006). "Carbon monoxide differentially inhibits TLR signaling pathways by regulating ROS-induced trafficking of TLRs to lipid rafts." J Exp Med 203(10): 2377-2389.
Park, H. S., H. Y. Jung, et al. (2004). "Cutting edge: direct interaction of TLR4 with NAD(P)H oxidase 4 isozyme is essential for lipopolysaccharide-induced production of reactive oxygen species and activation of NF-kappa B." J Immunol 173(6): 3589-3593.
Powers, K. A., K. Szaszi, et al. (2006). "Oxidative stress generated by hemorrhagic shock recruits Toll-like receptor 4 to the plasma membrane in macrophages." J Exp Med 203(8): 1951-1961.
Ratikan, J. A., E. D. Micewicz, et al. (2015). "Radiation takes its Toll." Cancer Lett 368(2): 238-245.
Zhao, W. and M. E. Robbins (2009). "Inflammation and chronic oxidative stress in radiation-induced late normal tissue injury: therapeutic implications." Curr Med Chem 16(2): 130-143.

References:
Ameziane-El-Hassani, R., M. Boufraqech, et al. (2010). "Role of H2O2 in RET/PTC1 chromosomal rearrangement produced by ionizing radiation in human thyroid cells." Cancer Res 70(10): 4123-4132.
Ameziane-El-Hassani, R., M. Talbot, et al. (2015). "NADPH oxidase DUOX1 promotes long-term persistence of oxidative stress after an exposure to irradiation." Proceedings of the National Academy of Sciences of the United States of America 112(16): 5051-5056.
Aziz, K., S. Nowsheen, et al. (2012). "Targeting DNA damage and repair: embracing the pharmacological era for successful cancer therapy." Pharmacology & therapeutics 133(3): 334-350.
Azzam, E. I., S. M. De Toledo, et al. (2002). "Oxidative metabolism modulates signal transduction and micronucleus formation in bystander cells from alpha-particle-irradiated normal human fibroblast cultures." Cancer research 62(19): 5436-5442.
Bensimon, J., D. Biard, et al. (2016). "Forced extinction of CD24 stem-like breast cancer marker alone promotes radiation resistance through the control of oxidative stress." Mol Carcinog 55(3): 245-254.
Berdelle, N., T. Nikolova, et al. (2011). "Artesunate induces oxidative DNA damage, sustained DNA double-strand breaks, and the ATM/ATR damage response in cancer cells." Molecular cancer therapeutics 10(12): 2224-2233.
Buonanno, M., S. M. de Toledo, et al. (2011). "Long-term consequences of radiation-induced bystander effects depend on radiation quality and dose and correlate with oxidative stress." Radiation research 175(4): 405-415.
Cadet, J., K. J. A. Davies, et al. (2017). "Formation and repair of oxidatively generated damage in cellular DNA." Free radical biology & medicine 107: 13-34.
Choi, K. M., C. M. Kang, et al. (2007). "Ionizing radiation-induced micronucleus formation is mediated by reactive oxygen species that are produced in a manner dependent on mitochondria, Nox1, and JNK." Oncol Rep 17(5): 1183-1188.
Dahm-Daphi, J., C. Sass, et al. (2000). "Comparison of biological effects of DNA damage induced by ionizing radiation and hydrogen peroxide in CHO cells." International journal of radiation biology 76(1): 67-75.
Datta, K., S. Suman, et al. (2012). "Exposure to heavy ion radiation induces persistent oxidative stress in mouse intestine." PLoS One 7(8): e42224.
Dayal, D., S. M. Martin, et al. (2008). "Hydrogen peroxide mediates the radiation-induced mutator phenotype in mammalian cells." Biochem J 413(1): 185-191.
Dayal, D., S. M. Martin, et al. (2009). "Mitochondrial complex II dysfunction can contribute significantly to genomic instability after exposure to ionizing radiation." Radiation research 172(6): 737-745.
Denissova, N. G., C. M. Nasello, et al. (2012). "Resveratrol protects mouse embryonic stem cells from ionizing radiation by accelerating recovery from DNA strand breakage." Carcinogenesis 33(1): 149-155.
Dickinson, B. C. and C. J. Chang (2011). "Chemistry and biology of reactive oxygen species in signaling or stress responses." Nature chemical biology 7(8): 504-511.
Douki, T., J. L. Ravanat, et al. (2006). "Minor contribution of direct ionization to DNA base damage inducedby heavy ions." International journal of radiation biology 82(2): 119-127.
Driessens, N., S. Versteyhe, et al. (2009). "Hydrogen peroxide induces DNA single- and double-strand breaks in thyroid cells and is therefore a potential mutagen for this organ." Endocrine-related cancer 16(3): 845-856.
Du, C., Z. Gao, et al. (2009). "Mitochondrial ROS and radiation induced transformation in mouse embryonic fibroblasts." Cancer Biol Ther 8(20): 1962-1971.
Fetisova, E. K., M. M. Antoschina, et al. (2015). "Radioprotective effects of mitochondria-targeted antioxidant SkQR1." Radiation research 183(1): 64-71.
Gradzka, I. and T. Iwanenko (2005). "A non-radioactive, PFGE-based assay for low levels of DNA double-strand breaks in mammalian cells." DNA repair 4(10): 1129-1139.
Han, W., S. Chen, et al. (2010). "Nitric oxide mediated DNA double strand breaks induced in proliferating bystander cells after alpha-particle irradiation." Mutation research 684(1-2): 81-89.
Ismail, I. H., S. Nystrom, et al. (2005). "Activation of ataxia telangiectasia mutated by DNA strand break-inducing agents correlates closely with the number of DNA double strand breaks." J Biol Chem 280(6): 4649-4655.
Jones, J. A., P. K. Riggs, et al. (2007). "Ionizing radiation-induced bioeffects in space and strategies to reduce cellular injury and carcinogenesis." Aviat Space Environ Med 78(4 Suppl): A67-78.
Liu, X. and J. L. Zweier (2001). "A real-time electrochemical technique for measurement of cellular hydrogen peroxide generation and consumption: evaluation in human polymorphonuclear leukocytes." Free radical biology & medicine 31(7): 894-901.
Lorat, Y., C. U. Brunner, et al. (2015). "Nanoscale analysis of clustered DNA damage after high-LET irradiation by quantitative electron microscopy--the heavy burden to repair." DNA repair 28: 93-106.
Manna, K., U. Das, et al. (2015). "Naringin inhibits gamma radiation-induced oxidative DNA damage and inflammation, by modulating p53 and NF-kappaB signaling pathways in murine splenocytes." Free Radic Res 49(4): 422-439.
Martin, N. T., K. Nakamura, et al. (2014). "Homozygous mutation of MTPAP causes cellular radiosensitivity and persistent DNA double-strand breaks." Cell Death Dis 5: e1130.
Murnane, J. P. (2012). "Telomere dysfunction and chromosome instability." Mutation research 730(1-2): 28-36.
Nakamura, J., E. R. Purvis, et al. (2003). "Micromolar concentrations of hydrogen peroxide induce oxidative DNA lesions more efficiently than millimolar concentrations in mammalian cells." Nucleic acids research 31(6): 1790-1795.
Oya, Y., K. Yamamoto, et al. (1986). "The biological activity of hydrogen peroxide. I. Induction of chromosome-type aberrations susceptible to inhibition by scavengers of hydroxyl radicals in human embryonic fibroblasts." Mutation research 172(3): 245-253.
Ozyurt, H., O. Cevik, et al. (2014). "Quercetin protects radiation-induced DNA damage and apoptosis in kidney and bladder tissues of rats." Free Radic Res 48(10): 1247-1255.
Pazhanisamy, S. K., H. Li, et al. (2011). "NADPH oxidase inhibition attenuates total body irradiation-induced haematopoietic genomic instability." Mutagenesis 26(3): 431-435.
Saenko, Y., A. Cieslar-Pobuda, et al. (2013). "Changes of reactive oxygen and nitrogen species and mitochondrial functioning in human K562 and HL60 cells exposed to ionizing radiation." Radiation research 180(4): 360-366.
Sandhu, J. K. and H. C. Birnboim (1997). "Mutagenicity and cytotoxicity of reactive oxygen and nitrogen species in the MN-11 murine tumor cell line." Mutation research 379(2): 241-252.
Seager, A. L., U. K. Shah, et al. (2012). "Pro-oxidant induced DNA damage in human lymphoblastoid cells: homeostatic mechanisms of genotoxic tolerance." Toxicological sciences : an official journal of the Society of Toxicology 128(2): 387-397.
Sharma, V., L. B. Collins, et al. (2016). "Oxidative stress at low levels can induce clustered DNA lesions leading to NHEJ mediated mutations." Oncotarget 7(18): 25377-25390.
Stanicka, J., E. G. Russell, et al. (2015). "NADPH oxidase-generated hydrogen peroxide induces DNA damage in mutant FLT3-expressing leukemia cells." The Journal of biological chemistry 290(15): 9348-9361.
Suzuki, K., G. Kashino, et al. (2009). "Long-term persistence of X-ray-induced genomic instability in quiescent normal human diploid cells." Mutation research 671(1-2): 33-39.
Tubbs, A. and A. Nussenzweig (2017). "Endogenous DNA Damage as a Source of Genomic Instability in Cancer." Cell 168(4): 644-656.
Werner, E., H. Wang, et al. (2014). "Opposite roles for p38MAPK-driven responses and reactive oxygen species in the persistence and resolution of radiation-induced genomic instability." PLoS One 9(10): e108234.
Winyard, P. G., S. P. Faux, et al. (1992). "Bleomycin-induced unscheduled DNA synthesis in non-permeabilized human and rat hepatocytes is not paralleled by 8-oxo-7,8-dihydrodeoxyguanosine formation." Biochem Pharmacol 44(7): 1255-1260.
Yang, H., V. Anzenberg, et al. (2007). "The time dependence of bystander responses induced by iron-ion radiation in normal human skin fibroblasts." Radiation research 168(3): 292-298.
Yang, H., N. Asaad, et al. (2005). "Medium-mediated intercellular communication is involved in bystander responses of X-ray-irradiated normal human fibroblasts." Oncogene 24(12): 2096-2103.
Yang, Y., M. Durando, et al. (2013). "Cell cycle stage-specific roles of Rad18 in tolerance and repair of oxidative DNA damage." Nucleic acids research 41(4): 2296-2312.
Yoshida, T., S. Goto, et al. (2012). "Mitochondrial dysfunction, a probable cause of persistent oxidative stress after exposure to ionizing radiation." Free Radic Res 46(2): 147-153.
Zhou, H., V. N. Ivanov, et al. (2008). "Mitochondrial function and nuclear factor-kappaB-mediated signaling in radiation-induced bystander effects." Cancer Res 68(7): 2233-2240.